Ortholog: matrix metalloproteinase-12 (macrophage elastase)
KEGG ortholog K01413
Symbol: MMP12
EC: 3.4.24.65

Functional classification
  KEGG Orthology (KO) > Brite Hierarchies > Protein families: metabolism > Peptidases and inhibitors
  Enzymes > 3. Hydrolases > 3.4  Acting on peptide bonds (peptidases) > 3.4.24  Metalloendopeptidases > 3.4.24.65  macrophage elastase
  Peptidases and inhibitors > Metallo peptidases > Family M10

Genes in model organisms
  Homo sapiens (human): MMP12
  Mus musculus (house mouse): Mmp12
  Rattus norvegicus (rat): Mmp12

References
  Fanjul-Fernandez M et al. Matrix metalloproteinases: evolution, gene regulation and functional analysis in mouse models. Biochim Biophys Acta 1803:3-19 (2010) doi:10.1016/j.bbamcr.2009.07.004
  Amalinei C et al. Biology of metalloproteinases. Rom J Morphol Embryol 48:323-34 (2007)
  Shapiro SD et al. Cloning and characterization of a unique elastolytic metalloproteinase produced by human alveolar macrophages. J Biol Chem 268:23824-9 (1993) PMID:8226919
